Reaction: 4-maleylacetoacetate cis-trans-isomerase
KEGG reaction R03181

Equation:
4-Maleylacetoacetate <=> 4-Fumarylacetoacetate

Compounds:
* 4-Maleylacetoacetate (C01036, C8H8O6)
* 4-Fumarylacetoacetate (C01061, C8H8O6)

Substrate-product pairs:
* 4-Maleylacetoacetate / 4-Fumarylacetoacetate (RC00867)

Pathways:
* Tyrosine metabolism (map00350)
* Styrene degradation (map00643)
* Metabolic pathways (map01100)
* Microbial metabolism in diverse environments (map01120)

Modules:
* Tyrosine degradation, tyrosine => homogentisate (M00044)

Enzymes:
* maleylacetoacetate isomerase (EC 5.2.1.2)

Orthologs:
* maleylacetoacetate isomerase (maiA, GSTZ1, K01800): human GSTZ1; Arabidopsis GSTZ2, GSTZ1

Cross-references:
* RHEA: 14820
